Pathway figure: Signaling via the non-canonical pathway of TGFB
Paper: Therapeutic Targets for the Treatment of Cardiac Fibrosis and Cancer: Focusing on TGF-β Signaling. Warisara Parichatikanond, et al. Front Cardiovasc Med. 2020;7:34. PMC7075814, F4
Possible Homo sapiens genes, matched automatically to the figure's text: SMURF1, MTOR, TRAF6, RHOA
Possible Mus musculus genes, matched automatically to the figure's text: ras, Smurf1, Mtor, Traf6, Rhoa

Caption: Signaling via the non-canonical pathway of TGF-β. AKT, protein kinase B; ALK5, activin receptor-like kinase 5; EMT, epithelial to mesenchymal transition; ERK, extracellular signal-regulated kinase; JNK, c-Jun amino terminal kinase; MEK, mitogen-activated protein kinase kinase; mTOR, mammalian target of rapamycin; Par6, partitioning-defective 6; PI3K, phosphoinositide 3-kinase; p38, p38 mitogen-activated protein kinase; Raf, Raf proto-oncogene serine/threonine-protein kinase; Ras, Ras GTPase; RhoA, Ras homolog gene family member A; Smurf1, SMAD specific E3 ubiquitin protein ligase; S6K, phosphorylation of S6 kinase; TAK1, TGF-β-activated kinase 1; TRAF6, tumor necrosis factor receptor-associated factor 6; TβRI, TGF-β receptor type I; TβRII, TGF-β receptor type II.
